Ovulation of oocytes Reduced, Delayed, or Blocked, Decrease or delay in LH surge required for ovulation
Key event 971, AOP-Wiki

Level of organisation: Individual
Component: process ovulation cycle (GO:0042698), action abnormal

Part of:
- Aromatase Inhibition leading to Ovulation Inhibition and Decreased Fertility in Female Rats (AOP 153, as key event)
- organic UV filter and its Photoproducts reproductive toxicity pathways (AOP 616, as key event)